Caption: The general pathways involved in neurodegenerative diseases. Physiological processes like endosomal-lysosomal autophagy, neuroinflammatory responses, mitochondrial homeostasis, proteostasis, and metabolic profiling (proteome and lipidome) are dysregulated in neurodegenerative diseases (red arrows). Alterations in homeostasis mechanisms like the endosomal–proteosomal–autophagy pathway and an increase in misfolded protein aggregation are major factors in Alzheimer’s disease (AD) and Parkinson’s disease (PD). The oxidative stress caused by mitochondrial dysfunction and dysregulation of endogenous antioxidant mechanisms is influenced by the level of free radicals. The positive feedback loop between oxidative stress, misfolded proteins, and mitochondrial dysfunction is crucial in therapeutic interventions. Furthermore, pre- and post-synaptic integrity loss due to alterations in calcium homeostasis together with the above pathways is an important mechanism involved in proapoptotic pathway activation. In addition, the remains of dead cells and the misfolded proteins released into the extracellular environment provoke glia-activation, which releases cytokines and free radicals, exacerbating neuronal death, which establishes another negative feedback loop between neurodegeneration and neuroinflammation. Finally, these alterations also affect neurogenesis in Alzheimer’s disease (AD) and Parkinson’s disease (PD).
Paper: Novel Approaches for the Treatment of Alzheimer’s and Parkinson’s Disease. Michiel Van Bulck, et al. Int J Mol Sci. 2019 Feb;20(3):719. PMC6386829, F1
Pathway figure: The general pathways involved in neurodegenerative diseases
